Relations of Homo sapiens CTU1 in HumanCyc, through Pathway Commons
These relations were computed from reaction records, so a cited paper may support only one of the underlying steps.

CTU1 catalyses a step that follows the step catalysed by ALKBH8 [PMID 19151091, 20123966]; TRMT112 [PMID 19151091, 20123966].
CTU1 catalyses a step that precedes the step catalysed by AK1 [PMID 19151091]; AK2 [PMID 19151091]; AK3 [PMID 19151091]; AK4 [PMID 19151091]; AK5 [PMID 10215863, 19151091]; AK7 [PMID 19151091]; AK8 [PMID 19151091]; AMPD1 [PMID 19151091]; AMPD2 [PMID 7646062, 15646034, 19151091]; AMPD3 [PMID 19151091]; NT5C1A [PMID 8967393, 11133996, 19151091]; NT5C1B [PMID 19151091]; NT5C2 [PMID 19151091]; NT5C3A [PMID 19151091]; NT5E [PMID 19151091].
CTU1 changes the state of URM1 [PMID 19017811, 19151091].
CTU1 controls production of adenosine 5'-monophosphate(2-) [PMID 19151091].
CTU1 is in a complex with CTU2.